Photosynthesis proteins in an organism that the file does not name
Subsystem of OptFlux repository model iRsp1095, a genome-scale metabolic model of an organism that the file does not name. It holds 1 reaction.

- Ubiquinone + 2 Photon + 2 H + 2 Ferrocytochromec <-> Ubiquinol + 2 Ferricytochromec in the cytosol. LHI-RC-LHII, no gene assigned.